hsa-miR-4317
Homo sapiens, miRTarBase

Content: experimentally tested microRNA to target interactions; genes are those of the organism named

Repressed targets with strong evidence (2):
- CBS (cystathionine beta-synthase): Luciferase reporter assay, qRT-PCR, Western blotting; PMID 33318876
- SLC2A1 (solute carrier family 2 member 1): Luciferase reporter assay, qRT-PCR, Western blotting; PMID 33318876

Weak evidence from HITS-CLIP, PMID 19536157 (6):
DMRT2, CAPRIN1, CAMKV, ZNF510, ELF5, ATP6V1C1

Weak evidence from HITS-CLIP, PMID 23313552 (2):
RPS24 NSA2

Weak evidence from HITS-CLIP, PMID 23824327 (7):
- DNAJA1 (DnaJ heat shock protein family (Hsp40) member A1)
- AGAP9 (ArfGAP with GTPase domain, ankyrin repeat and PH domain 9)
- THAP2 (THAP domain containing 2)
- PNMA8A (PNMA family member 8A)
- ZNF347 (zinc finger protein 347)
- CBX2 (chromobox 2)
- RGS9BP (regulator of G protein signaling 9 binding protein)

Weak evidence from HITS-CLIP, PMID 27418678 (3):
GPR22 OSTF1 RBM26

Weak evidence from HITS-CLIP, PMID 28735896 (1):
PAOX

Weak evidence from PAR-CLIP, PMID 20371350 (3):
RPL37, ZNF415, ZNF616

Weak evidence from PAR-CLIP, PMID 21572407 (7):
ZNF280B, CCDC127, TENT4B, TOR4A, SC5D, SESN3, MRO

Weak evidence from PAR-CLIP, PMID 22012620 (2):
CCSAP SLC35D4

Weak evidence from PAR-CLIP, PMID 22100165 (2):
C4orf50, INTS6

Weak evidence from PAR-CLIP, PMID 23446348 (1):
EID2B

Weak evidence from PAR-CLIP, PMID 23592263 (5):
- CTTN (cortactin)
- LGALS3BP (galectin 3 binding protein)
- MIER3 (MIER family member 3)
- SLC38A1 (solute carrier family 38 member 1)
- SRGN (serglycin)

Weak evidence from PAR-CLIP, PMID 23708386 (1):
AREL1

Weak evidence from PAR-CLIP, PMID 26701625 (5):
- PIK3R1 (phosphoinositide-3-kinase regulatory subunit 1)
- ELFN2 (extracellular leucine rich repeat and fibronectin type III domain containing 2)
- ZFP36 (ZFP36 zinc finger CCCH-type)
- BCL9L (BCL9 like)
- BPTF (bromodomain PHD finger transcription factor)

Weak evidence from PAR-CLIP, PMID 27292025 (3):
LPAR2, PAPLN, ZNF217
